A lipid-related gene of Arabidopsis thaliana (LIPID MAPS Proteome Database).

EC Number: 6.2.1.-
Summary: encodes an acyl-CoA synthetase, has in vitro activity towards medium- to long-chain fatty acids and their hydroxylated derivatives. Expressed in the tapetum. Involved in pollen wall exine formation. Null mutants were devoid of pollen grains at anther maturity and were completely male sterile.
Similarity: Belongs to the ATP-dependent AMP-binding enzyme family. {ECO:0000305}.
KEGG pathways: Phenylpropanoid biosynthesis; Ubiquinone and other terpenoid-quinone biosynthesis
GO function: ATP binding (IEA); long-chain fatty acid-CoA ligase activity (IDA); medium-chain fatty acid-CoA ligase activity (IDA)
GO process: fatty-acyl-CoA biosynthetic process (IDA); long-chain fatty acid metabolic process (IDA); sporopollenin biosynthetic process (IMP)
GO component: cytoplasm (IDA)
Domains: AMP-binding enzyme C-terminal domain; AMP-dependent synthetase/ligase

Name of this entry: ACOS5, acyl-CoA synthetase 5 (Arabidopsis thaliana).